# homopolymeric O-antigen transport system ATP-binding protein
KEGG ortholog K09691
Symbol: wzt, rfbB
EC: 7.5.2.14

Pathways
  ABC transporters (map02010)

Functional classification
  KEGG Orthology (KO) > Brite Hierarchies > Protein families: signaling and cellular processes > Transporters
  Enzymes > 7. Translocases > 7.5  Catalysing the translocation of carbohydrates and their derivatives > 7.5.2  Linked to the hydrolysis of a nucleoside triphosphate > 7.5.2.14  ABC-type homopolymeric O-antigen exporter
  Transporters > ABC transporters, prokaryotic type > ABC-2 type and other transporters > Homopolymeric O-antigen

Genes in model organisms
  Mycobacterium tuberculosis H37Rv: rfbE
  Pseudomonas aeruginosa PAO1: PA1386, wzt
  Synechocystis sp. PCC 6803: rfbB, kpsT

Cross-references
  COG: COG1134
  TC: 3.A.1.103

References
  Kido N et al. Expression of the O9 polysaccharide of Escherichia coli: sequencing of the E. coli O9 rfb gene cluster, characterization of mannosyl transferases, and evidence for an ATP-binding cassette transport system. J Bacteriol 177:2178-87 (1995) PMID:7536735
  Rocchetta HL and Lam JS. Identification and functional characterization of an ABC transport system involved in polysaccharide export of A-band lipopolysaccharide in Pseudomonas aeruginosa. J Bacteriol 179:4713-24 (1997) PMID:9244257
  Cuthbertson L et al. Substrate binding by a bacterial ABC transporter involved in polysaccharide export. Proc Natl Acad Sci U S A 104:19529-34 (2007) doi:10.1073/pnas.0705709104
